SynGO synapse annotation of Plcb4
GO-CAM causal activity model. Organism: Mus musculus.
Rationale: The authors use an antibody specific for PLC B4 in immunoelectron microscopy studies. PLC B4 was detected at the postsynaptic ER in both pre-embedding EM(Figure 5). In line with a localization to the ER, in subcellular fractionation, PLC-B4 was detected in a fraction that is also enriched in IP3R (Figure 6). The antibody against PLC B4 is verified by western blot against PLC B4 knockout (Figure 1).. Experimental description: Adult C57BL mice at 2-3 months of age were used in the present study, with the exception of ICR mice for immunoprecipitation.

Annotated activities:
1. activity of Plcb4 [cell fractionation, electron microscopy, immunodetection assay, qualitative western immunoblotting: PMID 15579147]
   occurs in: smooth endoplasmic reticulum (part of postsynapse) [PMID 15579147]

2. activity of Plcb4 [cell fractionation, electron microscopy, immunodetection assay, qualitative western immunoblotting: PMID 15579147]
   occurs in: smooth endoplasmic reticulum (part of postsynapse (part of cerebellum)) [PMID 15579147]

Gene products: Plcb4